EC 2.5.1.110: 12alpha,13alpha-dihydroxyfumitremorgin C prenyltransferase

Reaction catalysed:
- 12alpha,13alpha-dihydroxyfumitremorgin C + dimethylallyl diphosphate = fumitremorgin B + diphosphate
Comments:
- The enzyme from the fungus Aspergillus fumigatus also shows some activity with fumitremorgin C.
- Involved in the biosynthetic pathways of several indole alkaloids such as fumitremorgins and verruculogen.
Class: Transferases (EC 2.-.-.-) > Transferring alkyl or aryl groups, other than methyl groups (EC 2.5.-.-) > Transferring alkyl or aryl groups, other than methyl groups (EC 2.5.1.-)
Rhea reactions: 12alpha,13alpha-dihydroxyfumitremorgin C + dimethylallyl diphosphate = fumitremorgin B + diphosphate (RHEA:35971)
Pathways recorded on its proteins:
- Mycotoxin biosynthesis (3)

Swiss-Prot proteins (3 in 3 organisms):
- Aspergillus fischeri (strain ATCC 1020 / DSM 3700 / CBS 544.65 / FGSC A1164 / JCM 1740 / NRRL 181 / WB 181) (Neosartorya fischeri): ftmH (A1DA66)
- Aspergillus fumigatus (Neosartorya fumigata): ftmH (B9WZX7)
- Aspergillus fumigatus (strain ATCC MYA-4609 / CBS 101355 / FGSC A1100 / Af293) (Neosartorya fumigata): ftmH (Q4WAX1)
